Organism: Homo sapiens

Complexes listed under this subunit:
1. [this subunit] x2 [PDB; PDB:2avd]

Subunit: COMTD1